Peptidoglycan recycling in Cyanothece sp. (strain PCC 7425 / ATCC 29141)

Class: Cell wall biogenesis

Member: Anhydro-N-acetylmuramic acid kinase, gene anmK (Cyan7425_0956), UniProt B8HX39, EC 2.7.1.170
  1,6-anhydro-N-acetyl-beta-muramate + ATP + H2O = N-acetyl-D-muramate 6-phosphate + ADP + H(+) [RHEA:24952]
  Evidence for the pathway: by sequence model
